# Imidazoleglycerol-phosphate dehydratase (HIS3, YOR202W, UniProt P06633); also called IGPD

Organism: Saccharomyces cerevisiae S288C
EC: 4.2.1.19
General function: Involved in imidazoleglycerol-phosphate dehydratase activity
Specific function: D-erythro-1-(imidazol-4-yl)glycerol 3- phosphate = 3-(imidazol-4-yl)-2-oxopropyl phosphate + H(2)O

## Reactions
D-Erythro-imidazole-glycerol-phosphate => water + Imidazole acetol-phosphate
D-Erythro-imidazole-glycerol-phosphate => Imidazole acetol-phosphate + water

## Pathways
Histidine Biosynthesis (PW002418); Histidine metabolism (ec00340)

## Metabolites
Imidazole acetol-phosphate; D-Erythro-imidazole-glycerol-phosphate; water

## Gene Ontology
Function: catalytic activity; lyase activity; carbon-oxygen lyase activity; hydro-lyase activity; imidazoleglycerol-phosphate dehydratase activity
Process: metabolic process; cellular metabolic process; cellular amino acid and derivative metabolic process; cellular amino acid metabolic process; histidine family amino acid metabolic process; histidine metabolic process; histidine biosynthetic process

## References
PMID 3001645, PMID 15087486, PMID 9169874, PMID 6173490, PMID 14562106